PRP42 (SGD:S000002643)
GO-CAM causal activity model. Organism: Saccharomyces cerevisiae S288C.

Annotated activities:
- PRP42 has RNA binding [PMID 9418882]
- PRP42 acts in mRNA splicing, via spliceosome [PMID 9418882]
Other statements:
- PRP42 (part of U1 snRNP) [PMID 9630245]
- PRP42 (part of U2-type prespliceosome) [PMID 16618970]